N(7)-methylguanine-tRNA biosynthesis in Streptococcus pyogenes serotype M5 (strain Manfredo)

Class: tRNA modification

Member: tRNA (guanine-N(7)-)-methyltransferase, gene trmB (SpyM50377), UniProt A2RCZ6, EC 2.1.1.33
  guanosine(46) in tRNA + S-adenosyl-L-methionine = N(7)-methylguanosine(46) in tRNA + S-adenosyl-L-homocysteine [RHEA:42708]
  Function: Catalyzes the formation of N(7)-methylguanine at position 46 (m7G46) in tRNA.
  Evidence for the pathway: by sequence model
